Reaction class: C1y-C8y:*-*:C1z+C2x+O1a-C8y+C8x+O1a; C1z-C8y:C5x-*:C1y+C2y+O1a-C8y+C8y+O1a; C5x-C6a:C1z+*-*+O6a:C8y+O5x-C8y+O6a
KEGG reaction class RC02098 (atom-type changes at the reaction centre, the different atoms and the matched atoms)

Substrate-product pairs
  1-Hydro-1,1a-dihydroxy-9-fluorenone / 2,3-Dihydroxy-2'-carboxybiphenyl

Reactions
  1-Hydro-1,1a-dihydroxy-9-fluorenone + H2O <=> 2,3-Dihydroxy-2'-carboxybiphenyl + 2 H+ (R07800)

Pathways
  Polycyclic aromatic hydrocarbon degradation (rn00624)
  Metabolic pathways (rn01100)
  Microbial metabolism in diverse environments (rn01120)

Orthologs
  1,1a-dihydroxy-1-hydro-9-fluorenone dehydrogenase (K14601)
